PAA1 (SGD:S000002478)
Organism: Saccharomyces cerevisiae S288C
Type: Gene Ontology causal activity model

Annotated activities:
- PAA1 has aralkylamine N-acetyltransferase activity [PMID 11559708]
- PAA1 has diamine N-acetyltransferase activity [PMID 15723835]
- PAA1 acts in chromatin organization [PMID 15723835]
Other statements:
- PAA1 (located in cytoplasm) [PMID 14562095]